Regulon: Glycine regulon
Organism: Streptococcus thermophilus CNRZ1066
Source: RegPrecise 3
Regulator type: RNA regulatory element
Size: 1 genes in 1 operons
Method: comparative genomics reconstruction; positions are relative to the first gene's start codon
Biological process: Glycine metabolism
Effector: Glycine
Regulator family: RF00504
Regulog: Glycine - Streptococcaceae

Regulated operons:
- glyP. Element: TTGACGGACTTCTGG... at -202 (score 65.6). Genes: glyP (str0984): Sodium/glycine symporter GlyP.
